Regulon: GalR regulon
Organism: Thermotoga petrophila RKU-1
Source: RegPrecise 3
Regulator type: Transcription factor
Regulation mode: repressor
Size: 11 genes in 2 operons
Method: comparative genomics reconstruction; positions are relative to the first gene's start codon
Biological process: Galactosides utilization
Effector: Galactose
Regulator family: LacI
Regulator locus tag: Tpet_1556
Regulog: GalR - Thermotogales

Regulated operons:
Operon lacA-ltpL-lacZ-galA-galT-galK
  Site: CCGTGAACGTTCACGA at -28 (score 5.3)
  lacA (Tpet_1557): Beta-galactosidase (EC 3.2.1.23), LacA family
  ltpL (Tpet_1558): Predicted galactoside ABC transporter, ATP-binding protein 2
  lacZ (Tpet_1559): Beta-galactosidase (EC 3.2.1.23), LacZ family
  galA (Tpet_1560): Alpha-galactosidase (EC 3.2.1.22)
  galT (Tpet_1561): Galactose-1-phosphate uridylyltransferase (EC 2.7.7.10)
  galK (Tpet_1562): Galactokinase (EC 2.7.1.6)
Operon ganE-ganF-ganG-ganA-galR
  Site: ACGGTAACGTTTACGT at -75 (score 5.6)
  ganE (Tpet_1552): Galactose oligosaccharide ABC transporter, substrate binding periplasmic protein
  ganF (Tpet_1553): Galactose oligosaccharide ABC transporter, permease protein
  ganG (Tpet_1554): Galactose oligosaccharide ABC transporter, permease protein
  ganA (Tpet_1555): Arabinogalactan endo-1,4-beta-galactosidase (EC 3.2.1.89)
  galR (Tpet_1556): Predicted regulator of galactoside utilization, LacI family
